Organism: Chelativorans sp. (strain BNC1)

Member: Thymidylate synthase, gene thyA (Meso_1751), UniProt Q11HI0, EC 2.1.1.45
  dUMP + (6R)-5,10-methylene-5,6,7,8-tetrahydrofolate = 7,8-dihydrofolate + dTMP [RHEA:12104]
  Location: Cytoplasm
  Evidence for the pathway: by sequence model

Pathway: dTTP biosynthesis (pyrimidine metabolism) in Chelativorans sp. (strain BNC1).
